Regulon: NmlR regulon
Organism: Stenotrophomonas maltophilia K279a
Source: RegPrecise 3
Regulator type: Transcription factor
Regulation mode: activator
Size: 2 genes in 1 operons
Method: comparative genomics reconstruction; positions are relative to the first gene's start codon
Biological process: Carbonyl stress response
Effector: Diamide
Regulator family: MerR
Regulator locus tag: Smlt1305
Regulog: NmlR - Xanthomonadales

Regulated operons:
Operon nmlR-pcaC
  Site: CTTAGAGTGCACTCTAAC at -33 (score 6.5)
  nmlR (Smlt1305): Carbonyl stress transcriptional regulator, MerR family
  pcaC (Smlt1304): 4-carboxymuconolactone decarboxylase (EC 4.1.1.44)
